Text mining of the figure suggests these Homo sapiens genes: BAX, RELA, AGA, IFNG, IFNGR2, IFNGR1, PTPN2, TYK2, MED14, IRF9, ISG15, OAS1, FITM1, IFIT1, IFITM2, MX1, IFITM1
Text mining of the figure suggests these Mus musculus genes: Bax, Rela, Aga, Ifng, Ifngr2, Ifngr1, Ptpn2, Tyk2, Med14, Irf9, Isg15, Fitm1, Ifit1, Ifitm2, Mx1, Ifitm1

Caption: Canonical pathway example: Interferon Signaling Pathway. The molecules that are different shades of red color indicate up‐regulation in the comparison of TB vs other diseases
Paper: Transcriptomics for child and adolescent tuberculosis . Myrsini Kaforou, et al. Immunol Rev. 2022 Aug;309(1):97-122. PMC9540430, F8
Pathway figure: Transcriptomics for child and adolescent tuberculosis
